Relations of Homo sapiens GPX7 in HumanCyc, through Pathway Commons
Pathway Commons derived these pairs by rule from the database's reactions. Any PMIDs belong to those reactions, and may not test the pair.

GPX7 catalyses a step that follows the step catalysed by ACOX1 [PMID 17458872, 22157330]; ACOX2 [PMID 8387517, 22157330]; ACOX3 [PMID 22157330]; AOC1 [PMID 8144586, 22157330]; AOC2 [PMID 19588076, 22157330]; AOC3 [PMID 8920635, 19588076, 22157330]; AOX1 [PMID 43154, 11050152, 14709625, 22157330]; BZW1 [PMID 22157330]; CYBB [PMID 22157330]; DAO [PMID 16616139, 22157330]; DUOX1 [PMID 22157330]; DUOX2 [PMID 22157330]; ERO1A [PMID 11707280, 22157330]; ERO1B [PMID 11707280, 11707400, 16407158, 20308425, 21091435, 21145486 and 4 more]; ESD [PMID 4436331, 22157330]; ETHE1 [PMID 19136963, 22157330, 23144459]; GFER [PMID 22157330]; GSS [PMID 7646467, 22157330]; HAGH [PMID 22157330]; HAO1 [PMID 22157330]; HAO2 [PMID 22157330]; IL4I1 [PMID 22157330]; LOX [PMID 22157330]; LOXL1 [PMID 22157330]; LOXL2 [PMID 22157330].
GPX7 catalyses a step that follows the step catalysed by LOXL3 [PMID 22157330, 28065600]; LOXL4 [PMID 22157330]; MAOA [PMID 3996536, 4156831, 11134050, 11812236, 22157330]; MAOB [PMID 3996536, 4156831, 11134050, 16402116, 22157330]; N6AMT1 [PMID 21193388, 22157330]; NOX1 [PMID 22157330]; NOX3 [PMID 22157330]; NOX4 [PMID 22157330]; NOX5 [PMID 22157330]; PAOX [PMID 22157330]; PCYOX1 [PMID 22157330]; PIPOX [PMID 10642506, 10772957, 22157330]; PNPO [PMID 12824491, 22157330]; PPOX [PMID 8771201, 22157330]; QSOX1 [PMID 22157330]; QSOX2 [PMID 22157330]; RNLS [PMID 22157330, 25531177]; SMOX [PMID 12141946, 12727196, 22157330]; SUOX [PMID 956383, 22157330]; TRMT112 [PMID 21193388, 22157330]; TST [PMID 22157330, 25225291]; XDH [PMID 6094556, 22157330].